MNXR141002: sulfite dehydrogenase (cytochrome)

Reaction: 2 H(+) (MNXM1) + sulfate (MNXM58) + 2 a reduced c-type cytochrome (MNXM731959) = 2 an oxidized c-type cytochrome (MNXM230) + sulfite (MNXM726339) + H2O (WATER)
Mass and charge balanced.
Compounds:
- H(+) (MNXM1; mnx:PROTON), H, charge 1, SMILES [H+]
- sulfate (MNXM58; chebi:16189), O4S, charge -2, SMILES O=S(=O)([O-])[O-]
- a reduced c-type cytochrome (MNXM731959; metacycM:Cytochromes-C-Reduced), C34H32FeN4O4S2*2, charge -2, SMILES [*]SC(C)C1=C(C)C2=CC3=C(C(C)S[*])C(C)=C4C=C5C(C)=C(CCC(=O)[O-])C6=[N+]5[Fe-2]5(N7C(=CC1=[N+]25)C(C)=C(CCC(=O)[O-])C7=C6)N43
- an oxidized c-type cytochrome (MNXM230; metacycM:Cytochromes-C-Oxidized), C34H32FeN4O4S2*2, charge -1, SMILES [*]SC(C)C1=C(C)C2=CC3=C(C(C)S[*])C(C)=C4C=C5C(C)=C(CCC(=O)[O-])C6=[N+]5[Fe-]5(N7C(=CC1=[N+]25)C(C)=C(CCC(=O)[O-])C7=C6)N43
- sulfite (MNXM726339; chebi:17359), O3S, charge -2, SMILES O=S([O-])[O-]
- H2O (WATER; mnx:WATER), H2O, charge 0, SMILES [H]O[H]
EC numbers: 1.8.2.1 (sulfite dehydrogenase (cytochrome))

The same reaction in each source database:
- MetaCyc SULFITE-DEHYDROGENASE-RXN: sulfite + 2 an oxidized c-type cytochrome + H2O => sulfate + 2 a reduced c-type cytochrome + 2 H+
